Regulon: ThiR regulon
Species: Pyrobaculum aerophilum str. IM2
Database: RegPrecise 3
Biological process: Thiamine transport; Thiamine biosynthesis
Effector: Thiamine phosphate
Regulator family: [Other]
Regulator locus tag: PAE2210
Regulog: ThiR - Thermoproteales
Regulator type: Transcription factor
Regulation mode: repressor
Size: 6 genes in 5 operons
Method: comparative genomics reconstruction; positions are relative to the first gene's start codon

Regulated operons:
- tenA1-tenA2. Site: ATAAAATTTTTAT at -33 (score 5.4). Genes: tenA1 (PAE0170): Thiaminase II (EC 3.5.99.2); tenA2 (PAE0171): Thiaminase.
- thi4. Sites: ATAATAAATTTTT at -66 (score 4.8); ATAATATTTTTAT at -33 (score 5.2). Genes: thi4 (PAE0175): Thiazole biosynthetic enzyme Thi4.
- thiDN. Site: ATAAAAATTTTTT at -36 (score 5.2). Genes: thiDN (PAE2535): Phosphomethylpyrimidine kinase (EC 2.7.4.7) / Thiamin-phosphate synthase ThiN (EC 2.5.1.3).
- thiT. Sites: ATAAAAATATTAT at -66 (score 5.2); AAAAATTTATTAT at -33 (score 4.8). Genes: thiT (PAE0176): Predicted thiamin transporter ThiT.
- thiC. Site: AAAACTAATTTAT at -18 (score 4.3). Genes: thiC (PAE0333): Thiamin biosynthesis protein ThiC.
